Pentose and glucuronate interconversions in Mycobacterium tuberculosis
Subsystem of Rienksma2014 - Genome-scale constraint-based metabolic model of M.tuberculosis (BioModels MODEL1411110000), a genome-scale metabolic model of Mycobacterium tuberculosis. It holds 3 reactions and 3 genes.

- D-Glucose 1-phosphate + UTP → Diphosphate + UDP-glucose in the cytoplasm. R00289 (EC 2.7.7.9), encoded by Rv0993.
- H2O + 2 NAD+ + UDP-glucose ⇌ 2 H+ + 2 NADH + UDP-glucuronate in the cytoplasm. R00286 (EC 1.1.1.22), encoded by Rv0322.
- ATP + D-Xylulose ⇌ ADP + D-Xylulose 5-phospate in the cytoplasm. R01639 (EC 2.7.1.17), encoded by Rv0729.

Genes: Rv0993, Rv0729, Rv0322